omega-hydroxymenaquinone-4 (cpd35712) in ModelSEED biochemistry

formula C31H40O3, charge 0, mass 460.655; SMILES CC1=C(C/C=C(\C)CC/C=C(\C)CC/C=C(\C)CC/C=C(\C)CO)C(=O)c2ccccc2C1=O; InChIKey RPXZMNAKSDAWRS-PUTDXGHDSA-N

Synonyms: 2-[(2E,6E,10E,14E)-16-hydroxy-3,7,11,15-tetramethylhexadeca-2,6,10,14-tetraen-1-yl]-3-methyl-1,4-naphthoquinone

MetaCyc CPD-21311; ChEBI 78278

Formed in:
- O2 + Reduced flavin + MK-4 <=> H2O + H+ + Flavin + omega-hydroxymenaquinone-4 (rxn44238)
- O2 + MK-4 + reduced [NADPH--hemoprotein reductase] <=> H2O + H+ + omega-hydroxymenaquinone-4 + oxidized [NADPH--hemoprotein reductase] (rxn51404)
Consumed in:
- O2 + Reduced flavin + omega-hydroxymenaquinone-4 <=> 2 H2O + H+ + Flavin + omega-oxomenaquinone-4 (rxn44218)